MNXR177918: Sterol 14Alpha-Demethylase

Reaction: H(+) + O2 + lanosterol + NADPH = NADP(+) + 32-hydroxylanosterol + H2O
Mass and charge balanced.
Compounds:
- H(+) (MNXM1; mnx:PROTON), H, charge 1, SMILES [H+]
- O2 (MNXM735438; chebi:15379), O2, charge 0, SMILES O=O
- lanosterol (MNXM736942; chebi:16521), C30H50O, charge 0, SMILES CC(C)=CCC[C@@H](C)[C@H]1CC[C@@]2(C)C3=C(CC[C@]12C)[C@@]1(C)CC[C@H](O)C(C)(C)[C@@H]1CC3
- NADPH (MNXM738702; chebi:57783), C21H26N7O17P3, charge -4, SMILES NC(=O)C1=CN([C@@H]2O[C@H](COP(=O)([O-])OP(=O)([O-])OC[C@H]3O[C@@H](N4C=NC5=C4N=CN=C5N)[C@H](OP(=O)([O-])[O-])[C@@H]3O)[C@@H](O)[C@H]2O)C=CC1
- NADP(+) (MNXM5; chebi:58349), C21H25N7O17P3, charge -3, SMILES NC(=O)C1=CC=C[N+]([C@@H]2O[C@H](COP(=O)([O-])OP(=O)([O-])OC[C@H]3O[C@@H](N4C=NC5=C4N=CN=C5N)[C@H](OP(=O)([O-])[O-])[C@@H]3O)[C@@H](O)[C@H]2O)=C1
- 32-hydroxylanosterol (MNXM6860; chebi:166806), C30H50O2, charge 0, SMILES CC(C)=CCC[C@@H](C)[C@H]1CC[C@@]2(CO)C3=C(CC[C@]12C)[C@@]1(C)CC[C@H](O)C(C)(C)[C@@H]1CC3
- H2O (WATER; mnx:WATER), H2O, charge 0, SMILES [H]O[H]
EC numbers: 1.14.13.70 (Transferred entry: 1.14.14.154)

The same reaction in each source database:
- BiGG HMR_1477 (Sterol 14Alpha-Demethylase): H2O H2O + Nicotinamide adenine dinucleotide phosphate + 4,4-Dimethyl-14Alpha-Hydroxymethyl-5Alpha-Cholesta-8,24-Dien-3Beta-Ol = H+ + Nicotinamide adenine dinucleotide phosphate - reduced + O2 O2 + Lanosterol C30H50O
- ModelSEED rxn26892 (RXN66-303.c): NADPH + O2 + H+ + Lanosterol = H2O + NADP + 4,4-dimethyl-14alpha-hydroxymethyl-5alpha-cholesta-8,24-dien-3beta-ol
- ModelSEED rxn26893 (RXN66-303.r): NADPH + O2 + H+ + Lanosterol = H2O + NADP + 4,4-dimethyl-14alpha-hydroxymethyl-5alpha-cholesta-8,24-dien-3beta-ol
- VMH HMR_1477: O2 + h + Nicotinamide adenine dinucleotide phosphate - reduced + lanosterol => Water + Nicotinamide adenine dinucleotide phosphate + 4,4-Dimethyl-14Alpha-Hydroxymethyl-5Alpha-Cholesta-8,24-Dien-3Beta-Ol
